# SNAI1 (snail family transcriptional repressor 1)

Organism: Homo sapiens
Source: CollecTRI
Content: signed transcription factor to target gene interactions collected from curated and text-mined resources

Activated targets (5):
- HBEGF (heparin binding EGF like growth factor): TRRUST; PMID 22641673
- TGFB3 (transforming growth factor beta 3): ExTRI, NTNU curated; PMID 18799618
- PTP4A3 (protein tyrosine phosphatase 4A3): ExTRI, NTNU curated; PMID 17545014, 21811102
- ZEB1 (zinc finger E-box binding homeobox 1): ExTRI, NTNU curated; PMID 12161443, 21317430
- FN1 (fibronectin 1): ExTRI, NTNU curated, TRRUST; PMID 21361876, 22223884

Repressed targets (19):
- PEBP1 (phosphatidylethanolamine binding protein 1): ExTRI, TRRUST; PMID 17952120, 18477483, 19538137, 22248055
- TWIST1 (twist family bHLH transcription factor 1): ExTRI, NTNU curated; PMID 22006115
- THBS1 (thrombospondin 1): TRRUST; PMID 19874710
- SNAI1 (snail family transcriptional repressor 1): ExTRI, NTNU curated, TRRUST; PMID 16617148
- HPGD (15-hydroxyprostaglandin dehydrogenase): ExTRI, GEREDB, SIGNOR; PMID 16818638, 19010907, 19608733, 19820419
- MUC1 (mucin 1, cell surface associated): ExTRI, NTNU curated; PMID 12161443, 24384091
- PA2G4 (proliferation-associated 2G4): GEREDB; PMID 20421926
- BRCA1 (BRCA1 DNA repair associated): NTNU curated; PMID 23011797
- VDR (vitamin D receptor): ExTRI, GEREDB, NTNU curated, TRRUST; PMID 15322538, 16804902, 17395983, 19502595, 19929616, 20138990
- PXDN (peroxidasin): SIGNOR; PMID 29305973
- CLDN7 (claudin 7): ExTRI, SIGNOR; PMID 19277896
- CDKN1A (cyclin dependent kinase inhibitor 1A): ExTRI, NTNU curated; PMID 15555546
- CDH1 (cadherin 1): DoRothEA-A, ExTRI, HTRI, NTNU curated, Pavlidis2021, SIGNOR, TRRUST; PMID 10655587, 11912130, 12161443, 12508111, 12579345, 12668723, 14673164, 15026811, 15300012, 15311212, 15448698, 15492833 and 58 more
- RUNX2 (RUNX family transcription factor 2): ExTRI, NTNU curated; PMID 20215006
- DLG1 (discs large MAGUK scaffold protein 1): ExTRI, NTNU curated; PMID 18725271
- OCLN (occludin): ExTRI, GEREDB; PMID 16924233, 19597490
- CLDN3 (claudin 3): ExTRI, GEREDB, TRRUST; PMID 16858414, 19597490, 19874710
- CDH5 (cadherin 5): ExTRI, NTNU curated; PMID 14701881, 18663143, 19046938, 24275097
- CXADR (CXADR cell adhesion molecule): TRRUST; PMID 10487759

Targets with no sign in the literature, counted as activated by default (75):
- PTGER4 (prostaglandin E receptor 4): ExTRI; PMID 24760275
- CDH3 (cadherin 3): ExTRI; PMID 15492833
- ISYNA1 (inositol-3-phosphate synthase 1): ExTRI; PMID 20935143
- ZNF281 (zinc finger protein 281): ExTRI; PMID 24185900
- RPS6KB1 (ribosomal protein S6 kinase B1): ExTRI; PMID 18701475
- ADRA1D (adrenoceptor alpha 1D): ExTRI; PMID 17273560
- EGF (epidermal growth factor): ExTRI; PMID 17909010, 19604315
- CCN6 (cellular communication network factor 6): ExTRI; PMID 18321996
- RIN1 (Ras and Rab interactor 1): ExTRI; PMID 18089779, 18160707, 19837165
- OTUD7A (OTU deubiquitinase 7A): ExTRI; PMID 23792447
- ILK (integrin linked kinase): ExTRI; PMID 11244511, 16357176, 17587812
- PLSCR1 (phospholipid scramblase 1): ExTRI; PMID 24878522
- PTEN (phosphatase and tensin homolog): ExTRI, NTNU curated; PMID 18172008
- ADIPOQ (adiponectin, C1Q and collagen domain containing): ExTRI; PMID 22595290
- DSG2 (desmoglein 2): ExTRI; PMID 23261431
- ERCC1 (ERCC excision repair 1, endonuclease non-catalytic subunit): ExTRI, IntAct; PMID 20823140, 25314079
- SERPINE1 (serpin family E member 1): GEREDB, SIGNOR; PMID 19055748
- MCAT (malonyl-CoA-acyl carrier protein transacylase): ExTRI; PMID 22932696
- CD44 (CD44 molecule (IN blood group)): ExTRI; PMID 23752226
- SNAI2 (snail family transcriptional repressor 2): ExTRI; PMID 16510505
- ACTA2 (actin alpha 2, smooth muscle): ExTRI; PMID 21853110
- SCARA5 (scavenger receptor class A member 5): ExTRI; PMID 24061576
- MMP2 (matrix metallopeptidase 2): ExTRI; PMID 12632084, 16391805, 22943878
- ESRP1 (epithelial splicing regulatory protein 1): ExTRI; PMID 22961986
- INHBA (inhibin subunit beta A): ExTRI; PMID 8306877
- MAPK1 (mitogen-activated protein kinase 1): ExTRI; PMID 23403951
- NPY2R (neuropeptide Y receptor Y2): ExTRI; PMID 23149563
- CTSG (cathepsin G): ExTRI; PMID 23510993
- CYP19A1 (cytochrome P450 family 19 subfamily A member 1): ExTRI; PMID 11245431, 11850205, 15955695, 16766568
- CXCL8 (C-X-C motif chemokine ligand 8): ExTRI; PMID 22140473
- TGFBR2 (transforming growth factor beta receptor 2): ExTRI; PMID 22028892
- RELN (reelin): ExTRI; PMID 22393371
- ITGB4 (integrin subunit beta 4): ExTRI; PMID 23878399
- RAF1 (Raf-1 proto-oncogene, serine/threonine kinase): ExTRI; PMID 16924233
- AKT2 (AKT serine/threonine kinase 2): ExTRI; PMID 22158034
- KRAS (KRas proto-oncogene, GTPase): ExTRI; PMID 19107228
- HSPA4 (heat shock protein family A (Hsp70) member 4): ExTRI; PMID 8620833
- NPHS1 (NPHS1 adhesion molecule, nephrin): ExTRI; PMID 17260001
- MYO5A (myosin VA): ExTRI; PMID 19521958
- KDM1A (lysine demethylase 1A): ExTRI; PMID 20562920
- CLDN1 (claudin 1): ExTRI, NTNU curated; PMID 16232121
- MTA3 (metastasis associated 1 family member 3): ExTRI; PMID 23510993
- CCL2 (C-C motif chemokine ligand 2): IntAct; PMID 25314079
- GJA1 (gap junction protein alpha 1): ExTRI; PMID 19781809
- IGBP1 (immunoglobulin binding protein 1): ExTRI; PMID 18496706
- MMP15 (matrix metallopeptidase 15): ExTRI; PMID 21920357
- TNF (tumor necrosis factor): ExTRI, IntAct; PMID 24168186, 25314079
- NANOG (Nanog homeobox): ExTRI; PMID 21929801
- SEMA3F (semaphorin 3F): ExTRI; PMID 19177200
- GADD45B (growth arrest and DNA damage inducible beta): ExTRI; PMID 16115627
- INS (insulin): ExTRI; PMID 16556769
- ESR1 (estrogen receptor 1): ExTRI; PMID 22093364
- STIM1 (stromal interaction molecule 1): ExTRI; PMID 12632175
- VIM (vimentin): ExTRI; PMID 12632084, 17273560, 19538137
- GHRHR (growth hormone releasing hormone receptor): ExTRI; PMID 12761851
- TUBB3 (tubulin beta 3 class III): ExTRI; PMID 23878399
- MBD2 (methyl-CpG binding domain protein 2): ExTRI; PMID 23054398
- AKT1 (AKT serine/threonine kinase 1): ExTRI; PMID 22158034
- ITSN1 (intersectin 1): ExTRI; PMID 23054398
- COL2A1 (collagen type II alpha 1 chain): GEREDB; PMID 12917416
- MTA1 (metastasis associated 1): ExTRI; PMID 24424621
- SERPINB5 (serpin family B member 5): ExTRI; PMID 22857708
- CDH2 (cadherin 2): ExTRI, TRRUST; PMID 21796367, 23403951
- GSK3B (glycogen synthase kinase 3 beta): ExTRI; PMID 16357176, 17587812, 23689589
- CDKN2B (cyclin dependent kinase inhibitor 2B): ExTRI; PMID 20121949
- ACAN (aggrecan): ExTRI, GEREDB; PMID 12917416, 18061568
- WNT2 (Wnt family member 2): ExTRI; PMID 24168186
- KDM6B (lysine demethylase 6B): ExTRI; PMID 21890490
- TP53 (tumor protein p53): ExTRI; PMID 19107228
- PLAU (plasminogen activator, urokinase): GEREDB, SIGNOR; PMID 19055748
- PPARG (peroxisome proliferator activated receptor gamma): ExTRI, NTNU curated; PMID 23689589
- EGFR (epidermal growth factor receptor): ExTRI; PMID 16818638
- CCL5 (C-C motif chemokine ligand 5): IntAct; PMID 25314079
- MAML1 (mastermind like transcriptional coactivator 1): ExTRI; PMID 23454378
- ERG (ETS transcription factor ERG): ExTRI; PMID 22932696
